Pathway figure: Metabolic pathways leading to excess triglyceride deposition in the liver and the effect of increased glucocorticoids on the pathways
Paper: Glucocorticoid-Induced Fatty Liver Disease. Leili Rahimi, et al. Diabetes Metab Syndr Obes. 2020;13:1133-1145. PMC7171875, F1
Candidate Mus musculus genes, from OCR of the figure and alias matching: Gc, fa, Lpl

Caption: Metabolic pathways leading to excess triglyceride deposition in the liver and the effect of increased glucocorticoids on the pathways. The steady-state hepatic triglyceride content is determined by rates of TG formation and TG metabolism or secretion from hepatocytes. Several pathways and sources directly and indirectly serve to increase hepatic triglyceride content. These include 1) Increased appetite and food consumption. Following digestion of food, the bulk of the absorbed glucose is taken up by the liver (by GLUT2 transporters) and the rest is avidly taken up by the skeletal and cardiac muscle and adipose tissue by GLUT4 transporters that are stimulated by elevated insulin levels. The rise in blood glucose leads to increased secretion and blood levels of insulin, a response that is exaggerated by GC treatment. Amino acids are taken up mostly by liver and skeletal muscle. Chylomicrons release fatty acids (FA) and glycerol due to action of plasma LPL, and the released FA are taken up by adipose tissue, skeletal muscle as well as by the liver. GC excess stimulates tissue hormone-sensitive lipase and increases fatty acid and glycerol release from adipose tissue. 2) The uptake of FA by the liver represents the major pathway of lipid deposition in liver and this transport process is stimulated by GC. 3) Upon entry into the liver, amino acids and glycerol as well as glucose metabolites can form glucose through gluconeogenesis, a pathway that is stimulated by GC and inhibited by insulin. Finally, the elevated blood glucose and insulin both stimulate de novo fatty acid synthesis (lipogenesis), and excess GC in conjunction with elevated insulin synergistically stimulates this process. Two pathways mediate the decrease of triglycerides in intracellular stores. These include 1) the production and release of triglycerides as VLDL particles into the bloodstream, a process that is mildly stimulated by glucocorticoids and 2) β-oxidation of fatty acids, a metabolic pathway that is inhibited by glucocorticoids. All the major steps of TG metabolism in liver, adipose tissue, and skeletal muscle are affected by increased GC action. In sum, the net effect of excess glucocorticoids is to increase hepatic triglyceride stores leading to fatty liver.
